# glucuronyl/N-acetylglucosaminyl transferase EXT2
KEGG ortholog K02367
Symbol: EXT2
EC: 2.4.1.224, 2.4.1.225

## Reactions catalysed
UDP-D-glucuronate + G00162 <=> UDP + G00163 (R05935)
G00164 + UDP-D-glucuronate <=> G00165 + UDP (R10138)
G00165 + UDP-N-acetyl-D-glucosamine <=> G13062 + UDP (R10139)

## Pathways
Glycosaminoglycan biosynthesis - heparan sulfate / heparin (map00534)
Metabolic pathways (map01100)

## Modules
Glycosaminoglycan biosynthesis, heparan sulfate backbone (M00059)

## Diseases
Multiple exostoses (H00122)
Heparan sulfate proteoglycan gene defects (H00493)

## Functional classification
KEGG Orthology (KO) > Brite Hierarchies > Protein families: metabolism > Glycosyltransferases
Enzymes > 2. Transferases > 2.4  Glycosyltransferases > 2.4.1  Hexosyltransferases > 2.4.1.224  glucuronosyl-N-acetylglucosaminyl-proteoglycan 4-alpha-N-acetylglucosaminyltransferase
Enzymes > 2. Transferases > 2.4  Glycosyltransferases > 2.4.1  Hexosyltransferases > 2.4.1.225  N-acetylglucosaminyl-proteoglycan 4-beta-glucuronosyltransferase
Glycosyltransferases > Glycan extension > O-Glycan
Glycosyltransferase reactions [br08203.html] > N-Acetylglucosaminyltransferase reactions
Glycosyltransferase reactions [br08203.html] > Glucuronyltransferase reactions

## Genes in model organisms
Homo sapiens (human): EXT2
Mus musculus (house mouse): Ext2
Drosophila melanogaster (fruit fly): sotv
Rattus norvegicus (rat): Ext2
Danio rerio (zebrafish): ext2

## Cross-references
GO: 0050508 0050509
CAZy: GT47 GT64

## References
Lind T et al. The putative tumor suppressors EXT1 and EXT2 are glycosyltransferases required for the biosynthesis of heparan sulfate. J Biol Chem 273:26265-8 (1998) PMID:9756849
